TSG101 (tumor susceptibility gene 101)
Signalling relations curated in SPIKE. Organism: Homo sapiens.

- Interacts with: IQGAP1 (Y2H) [PMID 17853893]; DAXX (Y2H) [PMID 17145710]; CEP55 (IP) [PMID 16189514, 17853893]; RPS27A (Y2H) [PMID 17145710]; AR (IP) [PMID 16713569]; GGA1 (Y2H) [PMID 17145710]; DMAP1 (Y2H) [PMID 17145710]; VPS28 (IP) [PMID 16189514]; TP53 (IP) [PMID 16713569]; CDKN1A (IP) [PMID 16189514]; ROCK1 (Y2H) [PMID 17853893]; UBC [PMID 11916981]; CD2AP (IP) [PMID 17853893]; HCK (Y2H) [PMID 17145710]; NR3C1 (IP) [PMID 16189514]; ACTN1 (IP) [PMID 16713569]; GGA3 (Y2H) [PMID 17145710]; HGS (IP) [PMID 12802020, 16713569]; KRT15 (IP) [PMID 16189514]; STAM2 (IP) [PMID 16713569]; PPFIBP2 (IP) [PMID 16189514]; TOM1L1 (Y2H) [PMID 15611048]; LRSAM1 (IP) [PMID 16189514, 16713569]; TSG101 [PMID 12900395]; TSG101 [PMID 12900395]